Amiloride-sensitive sodium channel subunit alpha (gene SCNN1A, UniProt P55270, BMDBP02173)

Organism: Bos taurus
Type: enzyme
General function: Involved in amiloride-sensitive sodium channel activity
Specific function: Sodium permeable non-voltage-sensitive ion channel inhibited by the diuretic amiloride. Mediates the electrodiffusion of the luminal sodium (and water, which follows osmotically) through the apical membrane of epithelial cells. Plays an essential role in electrolyte and blood pressure homeostasis, but also in airway surface liquid homeostasis, which is important for proper clearance of mucus. Controls the reabsorption of sodium in kidney, colon, lung and eccrine sweat glands. Also plays a role in taste perception.

Associated metabolites:
Sodium; Water